# chi-miR-218

Organism: Capra hircus
Source: miRTarBase
Content: experimentally tested microRNA to target interactions; genes are those of the organism named

Repressed targets with strong evidence (1):
- SLAMF7 (SLAM family member 7): Luciferase reporter assay, Western blotting, RNA-seq, Immunofluorescence, qRT-PCR, Flow cytometry; PMID 31616415
